Compound: Taurodeoxycholate
KEGG compound C05463
Also called: Taurodeoxycholic acid

[Properties]
* Formula: C26H45NO6S
* Exact mass: 499.2968
* Mol weight: 499.71

[Reactions]
* Taurodeoxycholate + H2O <=> Deoxycholic acid + Taurine (R04487, EC 3.5.1.24)

[Classification]
* Lipids > ST  Sterol lipids > ST05 Steroid conjugates > ST0504 Taurine conjugates

[Cross-references]
* PubChem: 7823
* ChEBI: 181392 36261 9410
* LIPIDMAPS: LMST05040013
* PDB-CCD: 6SB[PDBj]
* J-GLOBAL: J339.140J
